Pathway figure: Inflammatory pathways in COVID‐19: Mechanism and therapeutic interventions
Paper: Inflammatory pathways in COVID‐19: Mechanism and therapeutic interventions. Yujie Jiang, et al. MedComm (2020). 2022 Sep;3(3):e154. PMC9340488, F2
Possible Homo sapiens genes, matched automatically to the figure's text: TLR1, TLR2, TLR6, MYD88, TRAF6, TLR4, TRAF3, IRF3, IRF7, TMPRSS2, TLR3, IRAK4, TLR9, TLR7, ACE2

Caption: Toll‐like receptor signaling pathway in COVID‐19. TLR2/6 and TLR4 are located on the cell membrane, while TLR3, TLR7/8, and TLR9 are located on the endosome surface. TLRs recognize invading pathogens by sensing PAMP and activate the regulation of host innate immunity and cytokines. TLR activation leads to the production of proinflammatory cytokines and I IFN through its major downstream proteins MYS88 and TRIF. The S protein of SARS‐CoV‐2 activates TLR2 and TLR4; TLR3 senses intracellular viral dsRNA; TLR7/8 recognizes viral ssRNA; and TLR9 senses mtDNA damage caused by viral infection. Activated TLR regulates the production of proinflammatory factors through a series of signaling in the NF‐κB pathway and activates IRF3/7 to produce I IFN. The figure is drawn by BioRender software. Abbreviations: dsRNA, double‐strand RNA; I IFN, type 1 interferon; IRAK4, interleukin‐1 receptor‐associated kinase 4; mtDNA, mitochondrial DNA; MYD88, myeloid differentiation primary response 88; NF‐κB, nuclear factor‐kappaB; ssRNA, single‐strand RNA; TRAF, tumor necrosis factor receptor‐associated factor; TRIF, TIR‐domain‐containing adapter‐inducing interferon‐β
